A biochemical reaction

Equation:
3'-Phosphoadenylyl sulfate + 2-Methoxyestrone <=> Adenosine 3',5'-bisphosphate + 2-Methoxyestrone 3-sulfate

Compounds:
3'-Phosphoadenylyl sulfate (C00053, C10H15N5O13P2S)
Adenosine 3',5'-bisphosphate (C00054, C10H15N5O10P2)
2-Methoxyestrone (C05299, C19H24O3)
2-Methoxyestrone 3-sulfate (C08358, C19H24O6S)

Substrate-product pairs:
3'-Phosphoadenylyl sulfate / Adenosine 3',5'-bisphosphate (RC00007)
2-Methoxyestrone / 2-Methoxyestrone 3-sulfate (RC00128)

Pathways:
Steroid hormone biosynthesis (map00140)

This reaction is 3'-phosphoadenylylsulfate:phenolic-steroid sulfotransferase.
KEGG reaction R00536

Enzymes:
steroid sulfotransferase (EC 2.8.2.15)
